ZDB-PUB-200426-14 enabled by padi2 Drer
Organism: Danio rerio
Type: Gene Ontology causal activity model

Activities:
1. histone arginine deiminase activity, enabled by padi2 [mutant phenotype: PMID 32328635]
   is causally upstream of or within histone arginine deiminase activity [mutant phenotype: PMID 32328635]

Gene products: padi2